o-Benzoquinone + NADPH + H+ <=> Catechol + NADPH
KEGG reaction R13719

[Equation]
o-Benzoquinone + NADPH + H+ <=> Catechol + NADPH
